Serine/threonine-protein kinase VPS15 (VPS15, YBR097W, UniProt P22219); also called Golgi-retention defective mutant protein 8, Vacuolar protein sorting-associated protein 15

Organism: Saccharomyces cerevisiae S288C
EC: 2.7.11.1
General function: vacuole inheritance
Specific function: Serine/threonine-protein kinase required for cytoplasm to vacuole transport (Cvt) and autophagy as a part of the autophagy-specific VPS34 PI3-kinase complex I. This complex is essential to recruit the ATG8-phosphatidylinositol conjugate and the ATG12-ATG5 conjugate to the pre-autophagosomal structure. Is also involved in endosome-to-Golgi retrograde transport as part of the VPS34 PI3-kinase complex II. This second complex is required for the endosome-to-Golgi retrieval of PEP1 and KEX2, and the recruitment of VPS5 and VPS7, two components of the retromer complex, to endosomal membranes (probably through the synthesis of a specific pool of phosphatidylinositol 3-phosphate recruiting the retromer to the endosomes). By regulating VPS34 kinase activity, VPS15 appears to be essential for the efficient delivery of soluble hydrolases to the yeast vacuole.

Pathways
Inositol Metabolism (PW002498)

Reactions
1-Phosphatidyl-D-myo-inositol + Adenosine triphosphate => 1-Phosphatidyl-1D-myo-inositol 3-phosphate + ADP

Metabolites
Adenosine triphosphate; 1-Phosphatidyl-D-myo-inositol; ADP; 1-Phosphatidyl-1D-myo-inositol 3-phosphate

Gene Ontology
Function: endosome membrane; Golgi apparatus; protein phosphorylation; late endosome; nucleus-vacuole junction; phosphatidylinositol 3-kinase complex, class III, type I; phosphatidylinositol 3-kinase complex, class III, type II; ubiquitin binding; inositol lipid-mediated signaling; late endosome to vacuole transport; macroautophagy; pexophagy; positive regulation of transcription elongation from RNA polymerase II promoter; protein retention in Golgi apparatus; ATP binding; protein targeting to vacuole; protein serine/threonine kinase activity; vacuole inheritance